5-(3'-Carboxy-3'-oxopropyl)-4,6-dihydroxypicolinate (cpd03367) in ModelSEED biochemistry

formula C10H6NO7, charge -3, mass 253.0; SMILES O=C([O-])C(=O)CCC1C(=O)N=C(C(=O)[O-])C=C1[O-]; InChIKey ULIVXHKMGWLBQC-UHFFFAOYSA-K

Synonyms: 5-(3-carboxy-3-oxopropyl)-4,6-dihydroxypyridine-2-carboxylate; 5-(3-carboxy-3-oxopropyl)-4-hydroxy-6-oxo-1,6-dihydropyridine-2-carboxylate; 5-(gamma-Carboxy-gamma-oxopropyl)-4,6-dihydroxypicolinate; 5-(gamma-carboxy-gamma-oxopropyl)-4,6-dihydroxypicolinate

KEGG C05656; MetaCyc CPD-24033

Formed in:
- NADPH + 5-(3'-Carboxy-3'-oxopropenyl)-4,6-dihydroxypicolinate => NADP + 5-(3'-Carboxy-3'-oxopropyl)-4,6-dihydroxypicolinate (rxn03361, EC 1.3.1.-)
- CO2 + 5-(2'-Formylethyl)-4,6-dihydroxypicolinate <=> 2 H+ + 5-(3'-Carboxy-3'-oxopropyl)-4,6-dihydroxypicolinate (rxn03367)
Consumed in:
- 5-(3'-Carboxy-3'-oxopropyl)-4,6-dihydroxypicolinate + Acceptor <=> 5-(3'-Carboxy-3'-oxopropenyl)-4,6-dihydroxypicolinate + Donor-H2 (rxn59880)